BMP4’s effect on diverse glioblastoma cells—a multifaceted response
p21-Dependent Senescence Induction by BMP4 Renders Glioblastoma Cells Vulnerable to Senolytics. Mia Niklasson, et al. Int J Mol Sci. 2025 May;26(9). PMC12071447, F5

A model of BMP4’s effect on diverse glioblastoma cells—a multifaceted response. Upon the receptor binding of BMP4, the activation of the canonical SMAD complex initiates a bifurcation of the pathway into a SOX2-inhibitory branch and a p21-activating pathway. Consequently, proliferation is inhibited while cellular growth is promoted. This cell-cycle arrest yields different outcomes depending on the cellular state: smaller PN-like GBM cells, characterized by lower basal levels of p21 yet higher SOX2 expression, may preferentially opt for differentiation, as evidenced by astrocytic GFAP upregulation (Supplementary Figure S3J,K). Conversely, larger p21 high-expressing MES-like GBM cells display a higher propensity to undergo senescence in response to BMP4. This senescence-promoting program is characterized by the upregulation of genes, such as pro-inflammatory genes, which are already expressed at elevated levels in these cells compared to their PN counterparts. Importantly, the documented multitherapy-resistant nature of MES-like GBM cells [6] makes their propensity to enter senescence a significant therapeutic opportunity, enabling their targeted elimination through senolytic drug treatment

Text mining of the figure suggests these Homo sapiens genes: BMP4, SOX2, SMAD1, SMAD4, SMAD5, SMAD6, SMAD7, SMAD9, SMAD2, SMAD3, CDKN1A, TCEAL1, NSG1, H3P16, B3GNT2, ME1, MKS1
